A KEGG ortholog group

Pathways
* Ribosome (map03010)

Functional classification
* KEGG Orthology (KO) > Brite Hierarchies > Protein families: genetic information processing > Ribosome
* KEGG Orthology (KO) > Brite Hierarchies > RNA family > Non-coding RNAs
* Ribosome > Ribosomal RNAs > Mitochondrial rRNA
* Non-coding RNAs > Ribosomal RNA > Mitochondrial rRNA

The ortholog described above: mitochondrial 18S/15S ribosomal RNA
KEGG ortholog K26193
Symbol: rrn18, rrnS

Genes in model organisms
* Saccharomyces cerevisiae (budding yeast): 15S_RRNA
* Arabidopsis thaliana (thale cress): rrn18
* Schizosaccharomyces pombe (fission yeast): ScpofMr12
* Oryza sativa japonica (Japanese rice): rrn18

References
* Sor F and Fukuhara H. Nature of an inserted sequence in the mitochondrial gene coding for the 15S ribosomal RNA of yeast. Nucleic Acids Res 10:1625-33 (1982) PMID:6280154
